MYO18A (Homo sapiens): relations recorded in Comparative Toxicogenomics Database
This database curates links between chemicals and genes. Its gene-to-gene pairs are inferred by rule, often only because both genes are linked to the same chemical, so the cited papers may not show a direct effect.

MYO18A has its expression controlled by TP53 [PMID 19363521].
MYO18A is affected by 17beta-estradiol [PMID 23019147]; 4,4'-sulfonyldiphenol [PMID 31601247]; 5-aza-2'-deoxycytidine [PMID 19363521]; Aflatoxin B2 alpha [PMID 30157460]; Arsenic [PMID 25304211]; FR900359 [PMID 37730182]; N(alpha)-methyl-L-tryptophan [PMID 31054353]; Resveratrol [PMID 12569576]; Selenium [PMID 19244175]; Vanadium [PMID 19000753]; Vitamin E [PMID 19244175]; acrylamide [PMID 32763439]; aflatoxin B1 [PMID 27153756, 30157460]; aminoglutethimide [PMID 26102013]; aristolochic acid A [PMID 33212167]; beauvericin [PMID 29203277]; benzo[a]pyrene [PMID 27901495, 32717239]; benzo[e]pyrene [PMID 30157460]; bis(2-chloroethyl) sulfide [PMID 19845377]; bisphenol A [PMID 23019147, 31601247, 37567409]; butanal [PMID 26079696]; caffeine [PMID 35688186]; cisplatin [PMID 27392435, 30871063]; copper(II) sulfate [PMID 19549813]; coumarin [PMID 35688186].
MYO18A is affected by curcumin [PMID 18421014]; dicrotophos [PMID 28302478]; genistein [PMID 23019147, 26865667]; methapyrilene [PMID 30157460]; nickel sulfate [PMID 18651567]; pentanal [PMID 26079696]; silicon dioxide [PMID 25895662]; sunitinib [PMID 31533062]; temozolomide [PMID 31758290]; triclosan [PMID 30510588]; valproic acid [PMID 29154799].